The relationship between miR-221 and PI3K, Akt, p-Akt, PTEN in HCC
Oroxin B Induces Apoptosis by Down-Regulating MicroRNA-221 Resulting in the Inactivation of the PTEN/PI3K/AKT Pathway in Liver Cancer. Nannan Li, et al. Molecules. 2019 Dec;24(23):4384. PMC6930563, F9

Text mining of the figure suggests these Homo sapiens genes: PIK3CA, PIK3CG, PIK3R3, PIK3R4, PIK3CB, PIK3CD, PIK3R5, PIK3R6, PLP2, PTEN, AKT2, AKT3, AKT1
